TCN2: pathway-derived functional interactions
Reactome functional interaction network. Organism: Homo sapiens.

TCN2 is acted on by [catalysis, same complex, shared input] CD320, LDLRAP1, LRP2.
TCN2 is acted on by [expression control] SP1, USF1, USF2.